CWH43, Cwh43p (Saccharomyces cerevisiae S288c)
==============================================

Lipid-related gene in the LIPID MAPS Proteome Database (LMP007357). Gene ID 850376. UniProt P25618.

Synonyms: -
Function: Involved in the maintenance of cell wall integrity. Required for the replacement of the diacylglycerol moiety by ceramides during GPI-anchor maturation. {ECO:0000269 PubMed:11427965, ECO:0000269 PubMed:17714445, ECO:0000269 PubMed:17761529}.
Similarity: In the C-terminal section; belongs to the PGAP2IP family. {ECO:0000305}.
Similarity: In the N-terminal section; belongs to the PGAP2 family. {ECO:0000305}.
Subcellular Location: Cell membrane; Multi-pass membrane protein. Endoplasmic reticulum membrane; Multi-pass membrane protein. Note=Concentrates to the bud tip of small budded cells and to the neck of dividing cells.
GO process: cell wall organization (IGI); fungal-type cell wall organization (IGI); GPI anchor biosynthetic process (IMP)
GO component: cellular bud neck (IDA); cellular bud tip (IDA); endoplasmic reticulum (IEA); integral component of plasma membrane (IDA)
Domains: Endonuclease/exonuclease/phosphatase; Frag1/DRAM/Sfk1; PGAP2-interacting protein